neopentalenoketolactone and pentalenate biosynthesis

Organisms with evidence: Streptomyces exfoliatus, Streptomyces avermitilis, Streptomyces arenae
Source: MetaCyc
The source copy stores no step order; order and directions below are inferred from shared metabolites.

Reaction steps:
1. (2E,6E)-farnesyl diphosphate => pentalenene + diphosphate (EC 4.2.3.7; PENTALENENE-SYNTHASE-RXN)
   enzyme: pentalenene synthase [Streptomyces exfoliatus], encoded by ptlA (Q55012); cofactors: Mg2+
   enzyme: pentalenene synthase [Streptomyces avermitilis], encoded by ptlA (SAV_2998)
2. pentalenene + 2 reduced ferredoxin [iron-sulfur] cluster + oxygen + 2 H+ => pentalen-13-ol + 2 oxidized ferredoxin [iron-sulfur] cluster + H2O (RXN-12649)
   enzyme: pentalenene oxygenase [Streptomyces avermitilis], encoded by ptlI (SAV_2999)
   enzyme: pentalenene oxygenase [Streptomyces arenae], encoded by pntI (E3VWJ1)
3. pentalen-13-ol + 2 reduced ferredoxin [iron-sulfur] cluster + 2 H+ + oxygen => pentalen-13-al + 2 oxidized ferredoxin [iron-sulfur] cluster + 2 H2O (RXN-12650)
   enzyme: pentalen-13-ol oxygenase [Streptomyces avermitilis], encoded by ptlI (SAV_2999)
   enzyme: pantalen-13-ol oxygenase [Streptomyces arenae], encoded by pntI (E3VWJ1)
4. pentalen-13-al + 2 reduced ferredoxin [iron-sulfur] cluster + oxygen + H+ => 1-deoxypentalenate + 2 oxidized ferredoxin [iron-sulfur] cluster + H2O (EC 1.14.15.-; RXN-12652)
   enzyme: pantalen-13-al oxygenase [Streptomyces arenae], encoded by pntI (E3VWJ1)
   enzyme: pentalen-13-al oxygenase [Streptomyces avermitilis], encoded by ptlI (SAV_2999)
5. 1-deoxypentalenate + 2-oxoglutarate + oxygen => 1-deoxy-11β-hydroxypentalenate + succinate + CO2 (EC 1.14.11.35; RXN-12651)
   enzyme: 1-deoxypentalenate 11-hydroxylase [Streptomyces exfoliatus], encoded by pntH (E3VWI4)
   enzyme: 1-deoxypentalenate 11-hydroxylase [Streptomyces avermitilis], encoded by ptlH (SAV_2991); cofactors: Fe2+
6. 1-deoxy-11β-hydroxypentalenate + NAD+ => 1-deoxy-11-oxopentalenate + NADH + H+ (EC 1.1.1.340; RXN-12658)
   enzyme: 11β-hydroxy-1-deoxypentalante dehydrogenase [Streptomyces exfoliatus], encoded by penF (E3VWK2)
   enzyme: 11β-hydroxy-1-deoxypentalante dehydrogenase [Streptomyces avermitilis], encoded by ptlF (SAV_2993)
7. 1-deoxy-11-oxopentalenate + oxygen + NADPH + H+ => neopentalenolactone D + H2O + NADP+ (EC 1.14.13.171; RXN-12661)
   enzyme: 1-deoxy-11-oxopentalenate monooxygenase (neopentalenolactone D producing) [Streptomyces avermitilis], encoded by ptlE (SAV_2994); cofactors: FAD
8. neopentalenolactone D + oxygen + 2-oxoglutarate => neopentalenolactone E + succinate + CO2 + H2O (EC 1.14.20.-; RXN-12662)
   enzyme: neopentalenolactone D dioxygenase [Streptomyces avermitilis], encoded by ptlD (SAV_2995); cofactors: Fe2+
9. neopentalenolactone E + oxygen + 2-oxoglutarate => neopentalenolactone F + succinate + CO2 (EC 1.14.11.-; RXN-12663)
   enzyme: neopentalenolactone E dioxygenase [Streptomyces avermitilis], encoded by ptlD (SAV_2995); cofactors: Fe2+
10. neopentalenolactone F => neopentalenoketolactone (RXN-12664; spontaneous)
11. 1-deoxypentalenate + 2 reduced ferredoxin [iron-sulfur] cluster + oxygen + 2 H+ => pentalenate + 2 oxidized ferredoxin [iron-sulfur] cluster + H2O (EC 1.14.15.11; RXNMETA-12666)
   enzyme: 1-deoxypentalenate 1-hydroxylase [Streptomyces avermitilis], encoded by cyp28 (SAV_7469)
   follows step 4

Genes (10): ptlA, ptlI, pntI, pntH, ptlH, penF, ptlF, ptlE, ptlD, cyp28

Identifier: PWY-6919
Pathway class: Antibiotic Biosynthesis
Expected taxonomic range: Streptomyces
